PNKD: pathway-derived functional interactions
Reactome functional interaction network. Organism: Homo sapiens.

PNKD is functionally linked, without direction, to [same complex] PET100, PET117, TACO1.
PNKD is functionally linked, without direction, to [same reaction] CMC1, COA1, COA3, COX14, COX4I1, COX4I2, COX5A, COX6C, MT-CO1, SMIM20, SURF1, TIMM21, TMEM223.